1,2-Dihydroxynaphthalene-6-sulfonate + Oxygen <=> (Z)-4-(2-Hydroxy-5-sulfonatophenyl)-2-oxo-3-butenoate
KEGG reaction R07684

Equation:
1,2-Dihydroxynaphthalene-6-sulfonate + Oxygen <=> (Z)-4-(2-Hydroxy-5-sulfonatophenyl)-2-oxo-3-butenoate

Compounds:
Oxygen (C00007, O2)
1,2-Dihydroxynaphthalene-6-sulfonate (C16196, C10H8O5S)
(Z)-4-(2-Hydroxy-5-sulfonatophenyl)-2-oxo-3-butenoate (C16198, C10H8O7S)

Substrate-product pairs:
1,2-Dihydroxynaphthalene-6-sulfonate / (Z)-4-(2-Hydroxy-5-sulfonatophenyl)-2-oxo-3-butenoate (RC02693)

Pathways:
Naphthalene degradation (map00626)

Enzymes:
(EC 1.13.11.-)

Comment:
1,2-dihydroxynaphthalene-6-sulfonate 1,8a-dioxygenase
